Reaction: H+ + NADPH + 5beta-Pregnane-3,20-dione <-> NADP+ + 20alpha-Hydroxy-5beta-pregnan-3-one (SABIO-RK)

Homo sapiens: 20alpha-hydroxysteroid dehydrogenase (EC 1.1.1.149).
  - 20alpha-Hydroxy-5beta-pregnan-3-one + NADP+ => 5beta-Pregnane-3,20-dione + NADPH + H+; rate law Michaelis-Menten; recombinant; pH 7, 25 °C; Km(20alpha-Hydroxy-5beta-pregnan-3-one) 1.94e-05 ± 4.1e-06 M, concentration(20alpha-Hydroxy-5beta-pregnan-3-one) 2.5e-06 to 5e-05 M, kcat/Km(20alpha-Hydroxy-5beta-pregnan-3-one) 2783 M^-1 s^-1, concentration(NADP+) 0.002 M, kcat 0.05383 s^-1, Vmax 1.458e-06 ± 1.267e-07 mol s^-1 g^-1
Homo sapiens: 20alpha-hydroxysteroid dehydrogenase (EC 1.1.1.149), AKR1C4 (P17516). Source: Selective and potent inhibitors of human 20alpha-hydroxysteroid dehydrogenase (AKR1C1) that metabolizes neurosteroids derived from progesterone (PMID 12604236).
  - 5beta-Pregnane-3,20-dione + H+ + NADPH => NADP+ + 20alpha-Hydroxy-5beta-pregnan-3-one; recombinant; pH 7, 25 °C; Km(5beta-Pregnane-3,20-dione) 7e-07 M, kcat 0.05667 s^-1, concentration(NADPH) 0.0001 M, kcat/Km(5beta-Pregnane-3,20-dione) 8.167e+04 M^-1 s^-1
  - NADP+ + 20alpha-Hydroxy-5beta-pregnan-3-one => 5beta-Pregnane-3,20-dione + NADPH + H+; recombinant; pH 7, 25 °C; kcat/Km(20alpha-Hydroxy-5beta-pregnan-3-one) 2.833e+04 M^-1 s^-1, kcat 0.008333 s^-1, concentration(NADP+) 0.00025 M, Km(20alpha-Hydroxy-5beta-pregnan-3-one) 3e-07 M
Homo sapiens: 20alpha-hydroxysteroid dehydrogenase (EC 1.1.1.149), AKR1C3 (P42330). Source: Selective and potent inhibitors of human 20alpha-hydroxysteroid dehydrogenase (AKR1C1) that metabolizes neurosteroids derived from progesterone (PMID 12604236).
  - H+ + NADPH + 5beta-Pregnane-3,20-dione => 20alpha-Hydroxy-5beta-pregnan-3-one + NADP+; recombinant; pH 7, 25 °C; concentration(NADPH) 0.0001 M, kcat 0.003167 s^-1, concentration(5beta-Pregnane-3,20-dione) 1e-05 M
  - 20alpha-Hydroxy-5beta-pregnan-3-one + NADP+ => 5beta-Pregnane-3,20-dione + H+ + NADPH; recombinant; pH 7, 25 °C; concentration(20alpha-Hydroxy-5beta-pregnan-3-one) 1e-05 M, concentration(NADP+) 0.00025 M, kcat 0.0005 s^-1
Homo sapiens: 20alpha-hydroxysteroid dehydrogenase (EC 1.1.1.149), AKR1C2 (P52895). Source: Selective and potent inhibitors of human 20alpha-hydroxysteroid dehydrogenase (AKR1C1) that metabolizes neurosteroids derived from progesterone (PMID 12604236).
  - NADPH + 5beta-Pregnane-3,20-dione + H+ => NADP+ + 20alpha-Hydroxy-5beta-pregnan-3-one; recombinant; pH 7, 25 °C; concentration(NADPH) 0.0001 M, kcat/Km(5beta-Pregnane-3,20-dione) 2.667e+04 M^-1 s^-1, kcat 0.01833 s^-1, Km(5beta-Pregnane-3,20-dione) 7e-07 M
  - 20alpha-Hydroxy-5beta-pregnan-3-one + NADP+ => 5beta-Pregnane-3,20-dione + NADPH + H+; recombinant; pH 7, 25 °C; concentration(20alpha-Hydroxy-5beta-pregnan-3-one) 1e-05 M, concentration(NADP+) 0.00025 M, kcat 0.001167 s^-1
Homo sapiens: 20alpha-hydroxysteroid dehydrogenase (EC 1.1.1.149), AKR1C1 (Q04828). Source: Selective and potent inhibitors of human 20alpha-hydroxysteroid dehydrogenase (AKR1C1) that metabolizes neurosteroids derived from progesterone (PMID 12604236).
  - 5beta-Pregnane-3,20-dione + H+ + NADPH => NADP+ + 20alpha-Hydroxy-5beta-pregnan-3-one; recombinant; pH 7, 25 °C; kcat 0.05 s^-1, Km(5beta-Pregnane-3,20-dione) 1.2e-06 M, kcat/Km(5beta-Pregnane-3,20-dione) 4.167e+04 M^-1 s^-1, concentration(NADPH) 0.0001 M
  - NADP+ + 20alpha-Hydroxy-5beta-pregnan-3-one => 5beta-Pregnane-3,20-dione + H+ + NADPH; recombinant; pH 7, 25 °C; kcat 0.09333 s^-1, Km(20alpha-Hydroxy-5beta-pregnan-3-one) 1e-06 M, kcat/Km(20alpha-Hydroxy-5beta-pregnan-3-one) 9.333e+04 M^-1 s^-1, concentration(NADP+) 0.00025 M
  - NADP+ + 20alpha-Hydroxy-5beta-pregnan-3-one => NADPH + H+ + 5beta-Pregnane-3,20-dione; inhibited by Benzbromarone; rate law Uncompetitive inhibition; recombinant; pH 7, 25 °C; Ki(Benzbromarone) 2.3e-09 M
  - 20alpha-Hydroxy-5beta-pregnan-3-one + NADP+ => 5beta-Pregnane-3,20-dione + H+ + NADPH; inhibited by Benzbromarone; rate law Competitive inhibition; recombinant; pH 7, 25 °C; Ki(Benzbromarone) 7e-10 M
  - 20alpha-Hydroxy-5beta-pregnan-3-one + NADP+ => NADPH + H+ + 5beta-Pregnane-3,20-dione; inhibited by 3',3'',5',5''-Tetrabromophenolphthalein; rate law Competitive inhibition; recombinant; pH 7, 25 °C; Ki(3',3'',5',5''-Tetrabromophenolphthalein) 6.6e-10 M
  - NADP+ + 20alpha-Hydroxy-5beta-pregnan-3-one => 5beta-Pregnane-3,20-dione + NADPH + H+; inhibited by 3',3'',5',5''-Tetrabromophenolphthalein; rate law Uncompetitive inhibition; recombinant; pH 7, 25 °C; Ki(3',3'',5',5''-Tetrabromophenolphthalein) 8.8e-09 M
Homo sapiens: 20alpha-hydroxysteroid dehydrogenase (EC 1.1.1.149), AKR1C1 (Q04828). Source: Relationship of human liver dihydrodiol dehydrogenases to hepatic bile-acid-binding protein and an oxidoreductase of human colon cells (PMID 8573067).
  - NADP+ + 20alpha-Hydroxy-5beta-pregnan-3-one => NADPH + H+ + 5beta-Pregnane-3,20-dione; tissue liver; recombinant; pH 7.4, 25 °C; concentration(NADP+) 0.00025 M, Km(20alpha-Hydroxy-5beta-pregnan-3-one) 2e-06 M, kcat 0.08 s^-1
  - 20alpha-Hydroxy-5beta-pregnan-3-one + NADP+ => 5beta-Pregnane-3,20-dione + H+ + NADPH; tissue liver; pH 7.4, 25 °C; concentration(NADP+) 0.00025 M, kcat 0.04833 s^-1, Km(20alpha-Hydroxy-5beta-pregnan-3-one) 3e-06 M
Rattus norvegicus: estradiol 17beta-dehydrogenase (EC 1.1.1.62), Akr1c1 (Q3MHS3). Source: Molecular cloning of a novel type of rat cytoplasmic 17beta-hydroxysteroid dehydrogenase distinct from the type 5 isozyme (PMID 16788056).
  - NADPH + 5beta-Pregnane-3,20-dione + H+ => 20alpha-Hydroxy-5beta-pregnan-3-one + NADP+; tissue liver; rate law Michaelis-Menten; recombinant; pH 7.4, 25 °C; kcat 0.006333 s^-1, concentration(5beta-Pregnane-3,20-dione) 2e-05 M, concentration(NADPH) 0.0001 M
Tetrahymena pyriformis: 20alpha-hydroxysteroid dehydrogenase (EC 1.1.1.149), P35430. Source: Purification and characterization of a novel dimeric 20 alpha-hydroxysteroid dehydrogenase from Tetrahymena pyriformis (PMID 8280099).
  - NADPH + H+ + 5beta-Pregnane-3,20-dione => NADP+ + 20alpha-Hydroxy-5beta-pregnan-3-one
  - NADP+ + 20alpha-Hydroxy-5beta-pregnan-3-one => H+ + 5beta-Pregnane-3,20-dione + NADPH; rate law Michaelis-Menten; recombinant; pH 10, 25 °C; Vmax 0.0001442 mol s^-1 g^-1, Vmax/Km(20alpha-Hydroxy-5beta-pregnan-3-one) 2 l g^-1 s^-1, Km(20alpha-Hydroxy-5beta-pregnan-3-one) 7.3e-05 M, concentration(NADP+) 0.00025 M